# (1R,6R)-2-succinyl-6-hydroxy-2,4-cyclohexadiene-1-carboxylate synthase (2-succinyl-6-hydroxy-2,4-cyclohexadiene-1-carboxylate synthase, menH, UniProt P37355)

Organism: Escherichia coli K-12
EC: 4.2.99.20

## Function
Involved in 2-succinyl-6-hydroxy-2,4-cyclohexadiene-1-carboxylate synthase activity. Catalyzes a proton abstraction reaction that results in 2,5-elimination of pyruvate from 2-succinyl-5-enolpyruvyl-6- hydroxy-3-cyclohexene-1-carboxylate (SEPHCHC) and the formation of 2-succinyl-6-hydroxy-2,4-cyclohexadiene-1-carboxylate (SHCHC). Is also able to catalyze the hydrolysis of the thioester bond in palmitoyl-CoA in vitro.

## Reactions catalysed
2-succinyl-5-enolpyruvyl-6-hydroxy-3-cyclohexene-1-carboxylate => (1R,6R)-6-hydroxy-2-succinylcyclohexa-2,4-diene-1-carboxylate + Pyruvic acid